Enzyme: tRNA (cytidine32/uridine32-2'-O)-methyltransferase
EC 2.1.1.200
Class: Transferases > Transferring one-carbon groups > Methyltransferases
Systematic name: S-adenosyl-L-methionine:tRNA (cytidine32/uridine32-2'-O)-methyltransferase
Also called: YfhQ; tRNA:Cm32/Um32 methyltransferase; TrMet(Xm32); TrmJ

Reaction
  (1) S-adenosyl-L-methionine + cytidine32 in tRNA = S-adenosyl-L-homocysteine + 2'-O-methylcytidine32 in tRNA
  (2) S-adenosyl-L-methionine + uridine32 in tRNA = S-adenosyl-L-homocysteine + 2'-O-methyluridine32 in tRNA

Substrates
  S-adenosyl-L-methionine; cytidine32 in tRNA; uridine32 in tRNA

Products
  S-adenosyl-L-homocysteine; 2'-O-methylcytidine32 in tRNA; 2'-O-methyluridine32 in tRNA

Comment
  In Escherichia coli YfhQ is the only methyltransferase responsible for the formation of 2'-O-methylcytidine32 in tRNA. No methylation of cytosine34 in tRNALeu(CAA). In vitro the enzyme 2-O-methylates cytidine32 of tRNASer1 and uridine32 of tRNAGln2.

Orthologs
  tRNA (cytidine32/uridine32-2'-O)-methyltransferase (trmJ, K15396): E. coli trmJ

History
  EC 2.1.1.200 created 2011

References
  Purta E et al. The yfhQ gene of Escherichia coli encodes a tRNA:Cm32/Um32 methyltransferase. BMC Mol Biol 7:23 (2006) PMID:16848900
